Biosynthetic pathway of cannabinoids originating from divarinolic acid and geranyl pyrophosphate
Chemometric Analysis of Cannabinoids: Chemotaxonomy and Domestication Syndrome. E. M. Mudge, et al. Sci Rep. 2018;8:13090. PMC6117354, Figure 2

Biosynthetic pathway of cannabinoids originating from divarinolic acid and geranyl pyrophosphate. Graphs describe the cannabinoid contents within the 33 strains obtained arranged from lowest to highest total THC.
